MNXR183992: reaction in the MetaNetX namespace

Reaction: 2 5-phosphooligonucleotides (MNXM488485) = Double-Stranded-DNAs (MNXM732080) + H2O (WATER)
Not balanced or not checked.
Compounds:
- 5-phosphooligonucleotides (MNXM488485; seedM:cpd22168), C15H21O19P4*4, charge -5, SMILES [*]OP(=O)([O-])O[C@H]1C[C@H]([*])O[C@@H]1COP(=O)([O-])O[C@H]1C[C@H]([*])O[C@@H]1COP(=O)([O-])O[C@H]1C[C@H]([*])O[C@@H]1COP(=O)([O-])[O-]
- Double-Stranded-DNAs (MNXM732080; seedM:cpd26983), C30H42O38P8*10, charge -8, SMILES [*]OP(=O)([O-])OC[C@H]1O[C@@H]([*])C[C@@H]1OP(=O)([O-])OC[C@H]1O[C@@H]([*])C[C@@H]1OP(=O)([O-])OC[C@H]1O[C@@H]([*])C[C@@H]1OP(=O)([O-])O[*].[*]OP(=O)([O-])OC[C@H]1O[C@@H]([*])C[C@@H]1OP(=O)([O-])OC[C@H]1O[C@@H]([*])C[C@@H]1OP(=O)([O-])OC[C@H]1O[C@@H]([*])C[C@@H]1OP(=O)([O-])O[*]
- H2O (WATER; mnx:WATER), H2O, charge 0, SMILES [H]O[H]
EC numbers: 3.1.11.5 (exodeoxyribonuclease V); 3.1.21.1 (deoxyribonuclease I)

The same reaction in each source database:
- ModelSEED rxn41343: H2O + Double-Stranded-DNAs = 2 5-phosphooligonucleotides
